# noranthrone monooxygenase
KEGG ortholog K17643
Symbol: HYPC
EC: 1.13.12.20

[Reactions catalysed]
* Norsolorinic acid anthrone + Oxygen <=> Norsolorinic acid + H2O (R10224)

[Pathways]
* Aflatoxin biosynthesis (map00254)
* Metabolic pathways (map01100)
* Biosynthesis of secondary metabolites (map01110)

[Modules]
* Aflatoxin biosynthesis, malonyl-CoA => aflatoxin B1 (M00937)

[Functional classification]
* Enzymes > 1. Oxidoreductases > 1.13  Acting on single donors with incorporation of molecular oxygen (oxygenases) > 1.13.12  With incorporation of one atom of oxygen (internal monooxygenases or internal mixed-function oxidases) > 1.13.12.20  noranthrone monooxygenase

[References]
* Ehrlich KC et al. HypC, the anthrone oxidase involved in aflatoxin biosynthesis. Appl Environ Microbiol 76:3374-7 (2010) doi:10.1128/AEM.02495-09
